hsa-miR-503-3p
Homo sapiens, miRTarBase

Content: experimentally tested microRNA to target interactions; genes are those of the organism named

Repressed targets with strong evidence (4):
- L1CAM (L1 cell adhesion molecule): Luciferase reporter assay, Western blot, mtt; PMID 26770450
- PDK1 (pyruvate dehydrogenase kinase 1): Luciferase reporter assay, Western blotting, qRT-PCR, Flow cytometry; PMID 31802909
- SGK1 (serum/glucocorticoid regulated kinase 1): Luciferase reporter assay, Microarray, qRT-PCR (site GCUUAAAGAAAGCAUUGCUGCUA); PMID 32432919
- SMAD2 (SMAD family member 2): Luciferase reporter assay, qRT-PCR, Western blot; PMID 28161325

Weak evidence from ELISA, qRT-PCR, MTT, PMID 26580839 (4):
- IFNA1 (interferon alpha 1)
- IL10 (interleukin 10)
- IL2 (interleukin 2)
- IL4 (interleukin 4)

Weak evidence from HITS-CLIP, PMID 19536157 (2):
MSX2 PSME3

Weak evidence from HITS-CLIP, PMID 23313552 (2):
VBP1, SLC30A5

Weak evidence from HITS-CLIP, PMID 23824327 (3):
- LGALSL (galectin like)
- TMEM218 (transmembrane protein 218)
- PLXNA3 (plexin A3)

Weak evidence from PAR-CLIP, PMID 20371350 (3):
- L2HGDH (L-2-hydroxyglutarate dehydrogenase)
- NRBF2 (nuclear receptor binding factor 2)
- TEAD1 (TEA domain transcription factor 1)

Weak evidence from PAR-CLIP, PMID 21572407 (3):
- BRAP (BRCA1 associated protein)
- KLHL15 (kelch like family member 15)
- FAM229B (family with sequence similarity 229 member B)

Weak evidence from PAR-CLIP, PMID 22012620 (7):
BRD7, BUB1, FRK, LYVE1, SFT2D2, SOD2, TXK

Weak evidence from PAR-CLIP, PMID 22100165 (2):
- NUFIP2 (nuclear FMR1 interacting protein 2)
- PLCXD2 (phosphatidylinositol specific phospholipase C X domain containing 2)

Weak evidence from PAR-CLIP, PMID 23446348 (7):
CFAP418, H3C10, NNT, NPM3, PPIP5K2, PSMG2, YWHAZ

Weak evidence from PAR-CLIP, PMID 23592263 (7):
- IFITM1 (interferon induced transmembrane protein 1)
- NSD2 (nuclear receptor binding SET domain protein 2)
- REL (REL proto-oncogene, NF-kB subunit)
- SF3B3 (splicing factor 3b subunit 3)
- SOCS1 (suppressor of cytokine signaling 1)
- STK38 (serine/threonine kinase 38)
- ZFYVE9 (zinc finger FYVE-type containing 9)

Weak evidence from PAR-CLIP, PMID 24398324 (6):
- SLC29A2 (solute carrier family 29 member 2)
- ODF2L (outer dense fiber of sperm tails 2 like)
- CSNK1G3 (casein kinase 1 gamma 3)
- ORC4 (origin recognition complex subunit 4)
- INTU (inturned planar cell polarity protein)
- ZC3H11A (zinc finger CCCH-type containing 11A)

Weak evidence from PAR-CLIP, PMID 26701625 (1):
- EGR3 (early growth response 3)

Weak evidence from PAR-CLIP, PMID 27292025 (1):
- TMEM184B (transmembrane protein 184B)
